Text mining of the figure suggests these Homo sapiens genes: TLR2, MMP9, MMP2, TNF

Caption: (A) Proposed cathelicidins pathway believed to be implicated in the pathogenesis of rosacea. Production of LL-37 leads to several physiological effects including angiogenesis, vasodilation, inflammation, and matrix degradation. (i) High densities of Demodex folliculorum upregulates the expression of TLR2 in sebocytes. Enhanced TLR2 activity leads to increased KLK5 activity and production of LL-37. (ii) CagA+ and VacA+ Helicobacter pylori strains stimulate mast cell activation and subsequent increase in histamines and prostaglandins, promoting inflammation. (iii) Through MMP2 upregulation and TLR2 signalling, ROS promote matrix degeneration and increase LL-37 production. (iv) UV promotes expression of CAMP in keratinocytes via vitamin D-dependent and ER stress-induced pathways. CAMP can then be cleaved into the bioactive LL-37 fragments. (B) Proposed inflammasome pathway believed to be implicated in the pathogenesis of rosacea. Inflammasome activation results in several physiological effects including chemotaxis of neutrophils, angiogenesis, and inflammation. The cathelicidins and inflammasome pathways are intricately linked. TLR2, toll-like receptor 2; KLK5, kallikrein-5; CagA+, cytotoxin-associated gene A positive; VacA+, vacuolating cytotoxin A positive; MMP2, matrix metalloprotease 2; ROS, reactive oxygen species; UV, ultraviolet; CAMP, cathelicidin antimicrobial peptide; ER, endoplasmic reticulum.
Paper: Rosacea: Pathogenesis and Therapeutic Correlates. Ryan S. Q. Geng, et al. J Cutan Med Surg. 2024 Mar-Apr;28(2):178-189. PMC11015710, F2
Pathway figure: Rosacea: Pathogenesis and Therapeutic Correlates
